Organism: Homo sapiens
EC: 3.1.3.13; 5.4.2.11; 5.4.2.4

## Reactions catalysed
3-Phosphoglyceric acid <=> 2-Phospho-D-glyceric acid

## Function
Interconversion of 3- and 2-phosphoglycerate with 2,3-bisphosphoglycerate as the primer of the reaction. Can also catalyze the reaction of EC 5.4.2.4 (synthase) and EC 3.1.3.13 (phosphatase), but with a reduced activity.

Enzyme or complex: Phosphoglycerate mutase 2 (PGAM2, UniProt P15259)